S-adenosyl-L-methionine biosynthesis in Pinus banksiana (Jack pine) (Pinus divaricata)

Class: Amino-acid biosynthesis

Sub-pathway: S-adenosyl-L-methionine from L-methionine
Step 1 of 1: S-adenosylmethionine synthase, gene METK, UniProt P50300, EC 2.5.1.6
  L-methionine + ATP + H2O = S-adenosyl-L-methionine + phosphate + diphosphate [RHEA:21080]
  Cofactors: Mn(2+), Mg(2+), Co(2+), K(+)
  Location: Cytoplasm
  Function: Catalyzes the formation of S-adenosylmethionine from methionine and ATP. The reaction comprises two steps that are both catalyzed by the same enzyme: formation of S-adenosylmethionine (AdoMet) and triphosphate, and subsequent hydrolysis of the triphosphate.
  Evidence for the pathway: by similarity
